Organism: Staphylococcus epidermidis ATCC 12228
Source: RegPrecise 3
Regulator type: RNA regulatory element
Size: 3 genes in 1 operons
Method: comparative genomics reconstruction; positions are relative to the first gene's start codon

Regulated operons:
- infC-rpmI-rplT. Element: ACGAACCAAGTAGAA... at -151 (score 79.2). Genes: infC (SE1355): Translation initiation factor 3; rpmI (SE1354): LSU ribosomal protein L35p; rplT (SE1353): LSU ribosomal protein L20p.

Regulon: L20_leader regulon
Biological process: Ribosome biogenesis
Regulator family: RF00558
Regulog: L20_leader - Staphylococcaceae
